# 24-Methylenecholesterol + NADPH + H+ <=> 24-epi-Campesterol + NADP+
KEGG reaction R11096

## Equation
24-Methylenecholesterol + NADPH + H+ <=> 24-epi-Campesterol + NADP+

## Compounds
* NADPH (C00005, C21H30N7O17P3)
* NADP+ (C00006, C21H29N7O17P3)
* H+ (C00080, H)
* 24-Methylenecholesterol (C15781, C28H46O)
* 24-epi-Campesterol (C21106, C28H48O)

## Substrate-product pairs
* NADPH / NADP+ (RC00001)
* 24-Methylenecholesterol / 24-epi-Campesterol (RC02419)

## Pathways
* Steroid biosynthesis (map00100)
* Metabolic pathways (map01100)
* Biosynthesis of secondary metabolites (map01110)

## Enzymes
* (EC 1.3.1.-)

## Orthologs
* Delta24-sterol reductase (DHCR24, DWF1, K09828): human DHCR24; Arabidopsis DWF1
